Complex: Apbb-App-Lrp2 complex
Species: Mus musculus
Database: CORUM
Cell line: primary hippocampal neuronal cells
Purification: coimmunoprecipitation; fluorescent resonance energy transfer
Reference: PMID 20637285

Subunits (3):
- Apbb1 (amyloid beta precursor protein binding family B member 1): Amyloid-beta A4 precursor protein-binding family B member 1
- App (amyloid beta precursor protein): Amyloid-beta A4 protein
- Lrp2 (low density lipoprotein receptor-related protein 2): Low-density lipoprotein receptor-related protein 2
